Organism: Homo sapiens
General function: Involved in acetylcholine receptor activity
Specific function: After binding acetylcholine, the AChR responds by an extensive change in conformation that affects all subunits and leads to opening of an ion-conducting channel across the plasma membrane

Associated metabolites:
Ethanol (PMID 23641218, 19270242)

Protein: Neuronal acetylcholine receptor subunit beta-4 (gene CHRNB4, UniProt P30926, HMDBP12046, locus 15q24)